MNXR187607: acyl-CoA:acyl-CoA alkyltransferase

Reaction: 2 (4Z,7Z,10Z,13Z)-hexadecatetraenoyl-CoA (MNXM1104955) + H2O (WATER) = H(+) (MNXM1) + 2 CoA (MNXM727276) + (6Z,9Z,12Z,15Z)-3-oxo-2-[(2Z,5Z,8Z,11Z)-tetradeca-2,5,8,11-tetraen-1-yl]octadeca-6,9,12,15-tetraenoate (MNXM97561)
Mass and charge balanced.
Compounds:
- (4Z,7Z,10Z,13Z)-hexadecatetraenoyl-CoA (MNXM1104955; chebi:233765), C37H54N7O17P3S, charge -4, SMILES CC/C=C\C/C=C\C/C=C\C/C=C\CCC(=O)SCCNC(=O)CCNC(=O)[C@H](O)C(C)(C)COP(=O)([O-])OP(=O)([O-])OC[C@H]1O[C@@H](N2C=NC3=C2N=CN=C3N)[C@H](O)[C@@H]1OP(=O)([O-])[O-]
- H2O (WATER; mnx:WATER), H2O, charge 0, SMILES [H]O[H]
- H(+) (MNXM1; mnx:PROTON), H, charge 1, SMILES [H+]
- CoA (MNXM727276; chebi:57287), C21H32N7O16P3S, charge -4, SMILES CC(C)(COP(=O)([O-])OP(=O)([O-])OC[C@H]1O[C@@H](N2C=NC3=C2N=CN=C3N)[C@H](O)[C@@H]1OP(=O)([O-])[O-])[C@@H](O)C(=O)NCCC(=O)NCCS
- (6Z,9Z,12Z,15Z)-3-oxo-2-[(2Z,5Z,8Z,11Z)-tetradeca-2,5,8,11-tetraen-1-yl]octadeca-6,9,12,15-tetraenoate (MNXM97561; metacycM:CPD-14241), C32H45O3, charge -1, SMILES CC/C=C\C/C=C\C/C=C\C/C=C\CCC(=O)[C@@H](C/C=C\C/C=C\C/C=C\C/C=C\CC)C(=O)[O-]
EC numbers: 2.3.3.20 (acyl-CoA:acyl-CoA alkyltransferase)

The same reaction in each source database:
- MetaCyc RXN-18560: 2 hexadeca-4,7,10,13-tetraene-1-oyl-CoA + H2O => (6Z,9Z,12Z,15Z)-3-oxo-2-[(2Z,5Z,8Z,11Z)-tetradeca-2,5,8,11-tetraen-1-yl]octadeca-6,9,12,15-tetraenoate + 2 coenzyme A + H+
- ModelSEED rxn47739: H2O + 2 hexadeca-4,7,10,13-tetraene-1-oyl-CoA = 2 CoA + H+ + hentriaconta-3,6,9,12,19,22,25,28-octaene-16-one-15-oate
